Fnr regulon
Bacillus pumilus SAFR-032, RegPrecise 3

Biological process: Anaerobic metabolism
Effector: Oxygen
Regulator family: CRP
Regulog: Fnr - Bacillales
Regulator type: Transcription factor
Regulation mode: activator
Size: 2 genes in 1 operons
Method: comparative genomics reconstruction; positions are relative to the first gene's start codon

Regulated operons:
Operon ldh-lctP
  Sites: TGTGAAGTATTGCACA at -77 (score 5.4); TGTGAAATACTTCACA at -54 (score 6)
  ldh (BPUM_0277): L-lactate dehydrogenase (EC 1.1.1.27)
  lctP (BPUM_0278): L-lactate permease
